Relations of Homo sapiens 2-oxoglutarate(2-) in Recon X, through Pathway Commons
Pathway Commons derived these pairs by rule from the database's reactions. Any PMIDs belong to those reactions, and may not test the pair.

2-oxoglutarate(2-) is produced from 2-methyl-3-oxopropanoate [PMID 5773299]; 2-oxoadipate(2-) [PMID 8087205, 12126930, 18056995, 18056996]; 2-oxobutanoate [PMID 6820415]; 2-oxoglutaramate [PMID 319948, 894284, 3003502, 4436326, 5114531]; 3-(4-hydroxyphenyl)pyruvate [PMID 1973834, 16602095, 16640556, 21153519]; 3-carboxy-1-hydroxypropylthiamine diphosphate [PMID 3207422, 10676873]; 3-mercaptopyruvate [PMID 754189, 7113743, 15189131]; 3-methyl-2-oxobutanoate [PMID 6933702, 9165094, 11264579, 12269802]; 3-methyl-2-oxovalerate [PMID 6933702, 9165094, 11264579, 12269802, 16141215]; 3-oxopropanoate [PMID 15304357]; 3-phosphonatooxypyruvate(3-) [PMID 12633500]; 3-sulfonatopyruvate(2-) [PMID 3346220]; 4-methyl-2-oxopentanoate [PMID 6933702, 9165094, 11264579, 12269802, 16141215]; 4-methylthio-2-oxobutanoate [PMID 2543672]; 4-oxobutanoate [PMID 3182820, 7721088, 10407778, 16435184]; L-glutamate(1-) [PMID 429360, 454616, 754189, 1737786, 1931970, 1973834 and 43 more]; L-glutamic 5-semialdehyde [PMID 9514741]; Oxaloacetate [PMID 2225456, 6930651]; Xanthurenate-8-O-beta-D-glucoside [PMID 10409626]; isocitrate(3-) [PMID 8187868, 10521434, 10601238, 12234803, 14555658]; keto-phenylpyruvate; kynurenate [PMID 10756023]; oxalatosuccinate(3-) [PMID 9866202, 16489927]; pyruvate [PMID 454616, 1931970, 2088925, 9119391, 11863375, 15663181 and 1 more]; xanthurenate [PMID 8908429, 10559215].
2-oxoglutarate(2-) is used to produce (R)-carnitine [PMID 9753662]; 2-hydroxyphytanoyl-CoA(4-) [PMID 8954107, 9326940]; 2-methyl-3-oxopropanoate [PMID 5773299]; 2-oxoadipate(2-) [PMID 8087205, 12126930, 18056995, 18056996]; 2-oxobutanoate [PMID 6820415]; 3-(4-hydroxyphenyl)pyruvate [PMID 1973834, 16602095, 16640556, 21153519]; 3-carboxy-1-hydroxypropylthiamine diphosphate [PMID 3207422, 10676873]; 3-hydroxy-N(6),N(6),N(6)-trimethyl-L-lysine [PMID 627563, 11431483, 11802770]; 3-mercaptopyruvate [PMID 754189, 7113743, 15189131]; 3-methyl-2-oxobutanoate [PMID 6933702, 9165094, 11264579, 12269802]; 3-methyl-2-oxovalerate [PMID 6933702, 9165094, 11264579, 12269802, 16141215]; 3-oxopropanoate [PMID 15304357]; 3-sulfinylpyruvic acid [PMID 3346220]; 3-sulfonatopyruvate(2-) [PMID 3346220]; 4-(2-amino-3-hydroxyphenyl)-2,4-dioxobutanoic acid [PMID 13357462]; 4-(2-aminophenyl)-2,4-dioxobutanoate [PMID 15016471]; 4-hydroxy-2-oxoglutarate(2-) [PMID 13948827, 15849464]; 4-methyl-2-oxopentanoate [PMID 6933702, 9165094, 11264579, 12269802, 16141215]; 4-oxobutanoate [PMID 3182820, 7721088, 7851425, 10407778, 16435184]; L-glutamate(1-) [PMID 429360, 454616, 754189, 1737786, 1931970, 1973834 and 49 more]; L-glutamic 5-semialdehyde [PMID 9514741]; L-saccharopinate(1-) [PMID 10775527]; Oxaloacetate [PMID 2225456, 6930651]; S(8)-succinyldihydrolipoamide [PMID 10676873]; Xanthurenate-8-O-beta-D-glucoside [PMID 10409626].
2-oxoglutarate(2-) is used to produce erythro-5-hydroxy-L-lysinium(1+); isocitrate(3-) [PMID 8187868, 12234803]; keto-phenylpyruvate; kynurenate [PMID 10756023]; oxalatosuccinate(3-) [PMID 9866202, 16489927]; pyruvate [PMID 454616, 1931970, 2088925, 9119391, 11863375, 15663181 and 1 more]; succinate(2-) [PMID 164442, 194596, 214345, 627563, 687595, 1323838 and 177 more]; succinyl-CoA(5-) [PMID 1542694]; trans-4-hydroxy-L-proline [PMID 2543975, 3034602, 12714038]; xanthurenate [PMID 8908429, 10559215].
2-oxoglutarate(2-) reacts with (R)-3-aminoisobutyric acid [PMID 5773299]; (S)-3-aminoisobutyric acid; 3-hydroxy-L-kynurenine [PMID 8908429, 10559215, 13357462]; 3-sulfino-L-alanine(1-) [PMID 3346220]; 4-(trimethylammonio)butanoate [PMID 6497835, 9753662, 20599753]; 4-Aminobutanoate [PMID 7721088, 10407778]; L-2-aminoadipate(1-) [PMID 8087205, 12126930, 18056995, 18056996]; L-alanine [PMID 454616, 2088925, 11863375, 15663181]; L-alpha-aminobutyric acid [PMID 6820415]; L-aspartate(1-) [PMID 2225456, 2241899, 4052435, 6930651, 30365304]; L-cysteate(1-) [PMID 3346220]; L-cysteine [PMID 754189, 7113743, 15189131]; L-isoleucine [PMID 6933702, 9165094]; L-kynurenine [PMID 10756023, 13069505, 15016471, 18056995]; L-leucine [PMID 6933702, 9165094]; L-lysinium(1+) [PMID 6434529, 10775527]; L-phenylalanine; L-proline [PMID 2543975, 3034602, 12714038]; L-tyrosine [PMID 1973834]; L-valine [PMID 6933702, 9165094]; N(6),N(6),N(6)-trimethyl-L-lysine [PMID 627563, 11431483, 11802770]; ammonium [PMID 429360, 3368458, 11903050, 12054821, 12324473]; beta-alanine [PMID 15304357]; carbon dioxide [PMID 8187868, 9866202, 12234803, 16489927]; coenzyme A(4-) [PMID 1542694].
2-oxoglutarate(2-) reacts with erythro-4-hydroxy-L-glutamate(1-) [PMID 13948827, 15849464]; lipoamide [PMID 10676873]; ornithine [PMID 9514741]; phytanoyl-CoA(4-) [PMID 8954107, 9326940]; procollagen L-lysine; thiamine(1+) diphosphate(1-) [PMID 3207422, 10676873].